Pathway figure: General representation of the signaling pathways involved in the antagonism of both ionotropic and metabotropic glutamate receptors in anti-cancer mediated effects
Paper: Glutamate Receptors and Glioblastoma Multiforme: An Old “Route” for New Perspectives. Lorenzo Corsi, et al. Int J Mol Sci. 2019 Apr;20(7):1796. PMC6479730, F1
Possible Homo sapiens genes, matched automatically to the figure's text: SMAD5, SMAD1, MTOR

Caption: General representation of the signaling pathways involved in the antagonism of both ionotropic and metabotropic glutamate receptors in anti-cancer mediated effects. Selective metabotropic glutamate receptor 1 (mGluR1) antagonist JNJ1659685 elicited its anti-cancer activity, by decreasing cell proliferation, through the inhibition of the phosphoinositide 3-kinase/protein kinase B (PI3K/Akt) pathway, and by increasing cell differentiation through the activation of the transcription factors small mother against decapentaplegic transcription factor (Smad) 1/5/8. LY 341495, an mGluR 2/3 selective antagonist, blocks the activation of both the mitogen-activated protein kinase (MAPK)/extracellular signal-regulated kinase (ERK)1/2 cascade and the Akt/mammalian target of rapamycin protein (mTOR) pathway, resulting in arrest of the cell cycle and an increase in apoptosis. Talampanel, a selective negative allosteric α-amino-3-hydroxy-5-methyl-4-isoxazole propionic acid (AMPA) modulator, inhibits the rise of intracellular calcium concentration, and inhibits both ERK1/2 and Akt phosphorylation, slowing down the cell proliferation, and increasing cellular stiffness through the activation of focal adhesion kinase (FAK) protein. The N-methyl-d-aspartate (NMDA) antagonists, MP1 and MP2, two memantine derivative compounds, exert their antiproliferative activity by modulating Beclin-1 binding protein, which increases the autophagic processes of glioblastoma cell line.
